Pathway: ADP-L-glycero-beta-D-manno-heptose biosynthesis
Organism: Vibrio atlanticus (strain LGP32) (Vibrio splendidus (strain Mel32))

Class: Nucleotide-sugar biosynthesis

Sub-pathway: ADP-L-glycero-beta-D-manno-heptose from D-glycero-beta-D-manno-heptose 7-phosphate
Step 1 of 4: Bifunctional protein HldE, gene hldE (VS_0417), UniProt B7VIX1, EC 2.7.1.167, 2.7.7.70
  D-glycero-beta-D-manno-heptose 7-phosphate + ATP = D-glycero-beta-D-manno-heptose 1,7-bisphosphate + ADP + H(+) [RHEA:27473]
  D-glycero-beta-D-manno-heptose 1-phosphate + ATP + H(+) = ADP-D-glycero-beta-D-manno-heptose + diphosphate [RHEA:27465]
  Evidence for the pathway: by sequence model
Step 3 of 4: Bifunctional protein HldE, gene hldE (VS_0417), UniProt B7VIX1, EC 2.7.1.167, 2.7.7.70
  D-glycero-beta-D-manno-heptose 7-phosphate + ATP = D-glycero-beta-D-manno-heptose 1,7-bisphosphate + ADP + H(+) [RHEA:27473]
  D-glycero-beta-D-manno-heptose 1-phosphate + ATP + H(+) = ADP-D-glycero-beta-D-manno-heptose + diphosphate [RHEA:27465]
  Evidence for the pathway: by sequence model
